Relations of Homo sapiens TPRXL in Comparative Toxicogenomics Database, through Pathway Commons

TPRXL is affected by Resveratrol [PMID 23557933]; benzo[a]pyrene [PMID 27901495]; leflunomide [PMID 28988120]; paracetamol [PMID 29067470]; propanal [PMID 26079696]; valproic acid [PMID 29154799].